Relations of Homo sapiens DDX50 in Comparative Toxicogenomics Database, through Pathway Commons
Pathway Commons computed the links between genes from records about chemicals. Many just mean that two genes share a chemical or a treatment in the cited papers.

DDX50 is affected by (-)-demecolcine [PMID 23649840]; 5-aza-2'-deoxycytidine [PMID 23300844]; CGP 52608 [PMID 28238834]; FR900359 [PMID 37730182]; N(alpha)-methyl-L-tryptophan [PMID 31054353]; Vincristine [PMID 23649840]; all-trans-retinoic acid [PMID 33167477]; aristolochic acid A [PMID 33212167]; benzo[a]pyrene [PMID 27901495]; butanal [PMID 26079696]; cisplatin [PMID 23300844]; coumarin [PMID 35688186]; cyclosporin A [PMID 20106945, 25562108]; dicrotophos [PMID 28302478]; doxorubicin [PMID 29803840]; formaldehyde [PMID 23649840]; gallic acid [PMID 34408198]; hydrogen peroxide [PMID 18951874, 20044591]; ivermectin [PMID 32959892]; methyl methanesulfonate [PMID 23649840]; ochratoxin A [PMID 29098329]; perfluorononanoic acid [PMID 32588087]; ribonucleotide; testosterone [PMID 33359661]; tetrahydropalmatine [PMID 20109541].
DDX50 is affected by trichostatin A [PMID 24935251]; valproic acid [PMID 23179753].
DDX50 is in a complex with RORA.